MNXR206106: reaction in the MetaNetX namespace

Reaction: metronidazole (MNXM61985) [side 1] = metronidazole (MNXM61985) [side 2]
Mass and charge balanced. Transport between compartments.

The same reaction in each source database:
- VMH MTZte: Metronidazole [cytosol] => Metronidazole [extracellular]
- VMH MTZtepp: Metronidazole [cytosol] => Metronidazole [periplasm]
- VMH MTZtex: Metronidazole [extracellular] => Metronidazole [periplasm]
